Pathway figure: Biological properties of cmvIL10 in myeloid progenitors (during lytic infection)
Paper: Human Cytomegalovirus Interleukin 10 Homologs: Facing the Immune System. Emma Poole, et al. Front Cell Infect Microbiol. 2020;10:245. PMC7296156, Figure 3
Candidate Homo sapiens genes, from OCR of the figure and alias matching: CD4, GMPS, CD14, HLA-G, CXCR4, STAT3

Caption: Biological properties of cmvIL10 in myeloid progenitors (during lytic infection). cmvIL10 secreted by bystander infected cells binds to the cIL10 receptor in myeloid progenitors inducing phosphorylation of STAT3 on Tyr 705. cmvIL10 also activates the PI3K pathway leading to phosphorylation of STAT3 on S727. Phosphorylated STAT3 activates downstream signaling. Green vertical arrows indicate molecules up or downregulated upon signaling and red arrows point to pathways induced or inhibited by LAcmvIL10.
